acylsucrose biosynthesis (Solanum pennellii) (MetaCyc pathway; reactions matched in BKMS-react)

1. sucrose + 3-methylbutanoyl-CoA = 4-(3-methylbutanoyl)sucrose + coenzyme A
   enzyme:  (EC 2.3.1)
   note: natural substrates
   ids: MetaCyc RXN18C3-25
2. 4-(3-methylbutanoyl)sucrose + 3-methylbutanoyl-CoA = 2,4-di(3-methylbutanoyl)sucrose + coenzyme A
   enzyme:  (EC 2.3.1)
   note: natural substrates
   ids: MetaCyc RXN18C3-42
3. 4-(3-methylbutanoyl)sucrose + isobutanoyl-CoA = 2-isobutanoyl-4-(3-methylbutanoyl)sucrose + coenzyme A
   enzyme:  (EC 2.3.1)
   note: natural substrates
   ids: MetaCyc RXN18C3-43
Gene names in square brackets are Swiss-Prot proteins with that EC number.